Phosphites
organism not stated, Comparative Toxicogenomics Database, MeSH D017905

Interactions in context:
- Phosphites analog affects the reaction [ESR1 protein binds to NCOA2 protein] (PMID 16546889)
- Phosphites metabolite affects the reaction [ESR1 protein binds to NCOA2 protein] (PMID 16546889)
